CACNG2
Type: protein
Organism: Homo sapiens
Identifier: Q9Y698
Protein name: Voltage-dependent calcium channel gamma-2 subunit

Curated causal relations that act on it:
1. PRKACA (cAMP-dependent protein kinase catalytic subunit alpha) down-regulates the activity of CACNG2 by phosphorylation at Thr321 (NTANRRTtPV).
  Evidence (PMID 11805122; Chlorocebus aethiops): phosphorylation of stargazin at T321 by PKA inhibits its interaction with PSD-95.